Organism: Homo sapiens

Regulation collected from pathway and interaction resources:
- POMC (Pro-opiomelanocortin) activates [this gene product] [BioGRID, CellChatDB, CellPhoneDB, CellTalkDB, EMBRACE, Fantom5, Guide2Pharma, HINT, HPRD, Ramilowski2015, SIGNOR, STRING, connectomeDB2020, iTALK, scConnect; PMID 10493100, 11101306, 12165561, 8884876, 9058374, 11024027, 20371771, 20694162]
- AGRP (Agouti-related protein) inhibits (majority of sources) or activates [this gene product] [BioGRID, CellPhoneDB, CellTalkDB, EMBRACE, Fantom5, Guide2Pharma, HINT, HPMR, HPRD, Ramilowski2015, SIGNOR, STRING, Wang, connectomeDB2020, iTALK, scConnect; PMID 10318826, 11747427, 12815165, 9299416, 9311920, 20371771]
- ASIP (Agouti-signaling protein) inhibits [this gene product] [CellTalkDB, Cellinker, EMBRACE, Fantom5, HPRD, Ramilowski2015, SIGNOR, connectomeDB2020, iTALK; PMID 9058374, 20371771]
- GRK2 (G protein-coupled receptor kinase 2) inhibits [this gene product] [HPRD, PhosphoPoint, PhosphoSite, SIGNOR, iPTMnet, phosphoELM; PMID 12639913]
- MRAP (Melanocortin-2 receptor accessory protein) inhibits [this gene product] [SIGNOR; PMID 19329486]
- MRAP2 (Melanocortin-2 receptor accessory protein 2) inhibits [this gene product] [SIGNOR; PMID 19329486]
- NPY (Pro-neuropeptide Y) acts on [this gene product] [CellTalkDB, Cellinker, EMBRACE, Fantom5, HPRD, Ramilowski2015, iTALK; PMID 12015205]
- PRKACA (cAMP-dependent protein kinase catalytic subunit alpha) inhibits [this gene product] [HPRD, PhosphoPoint, PhosphoSite, SIGNOR, iPTMnet, phosphoELM; PMID 12639913]
- Signalling regulators without a cited paper, each acts on [this gene product]: A0A0S2Z3I6 [iPTMnet]; GRK1, GRK3, GRK4, GRK5, GRK6, GRK7, MKNK2, PRKX, PRKY [HPRD, PhosphoSite, phosphoELM]
- 92432 activates [this gene product] [SIGNOR; PMID 17702843]
- Small molecules without a cited paper, each acts on [this gene product]: 216239 [CancerDrugsDB]
- Phosphorylation at Thr312 by GRK2 [HPRD, KEA, PhosphoSite, SIGNOR, phosphoELM; PMID 12639913]; PRKACA [HPRD, KEA, PhosphoSite, SIGNOR, phosphoELM; PMID 12639913]; GRK3 [HPRD, PhosphoSite, phosphoELM]; GRK4 [HPRD, PhosphoSite, phosphoELM]; GRK5 [HPRD, PhosphoSite, phosphoELM]; GRK6 [HPRD, PhosphoSite, phosphoELM]; GRK1 [HPRD, PhosphoSite, phosphoELM]; GRK7 [HPRD, PhosphoSite, phosphoELM]; MKNK2 [HPRD, PhosphoSite, phosphoELM]; PRKX [HPRD, PhosphoSite, phosphoELM]; PRKY [HPRD, PhosphoSite, phosphoELM]
- Phosphorylation at Ser329 by GRK2 [HPRD, KEA, PhosphoSite, SIGNOR, phosphoELM; PMID 12639913]; PRKACA [HPRD, KEA, PhosphoSite, SIGNOR, phosphoELM; PMID 12639913]; GRK3 [HPRD, PhosphoSite, phosphoELM]; GRK4 [HPRD, PhosphoSite, phosphoELM]; GRK5 [HPRD, PhosphoSite, phosphoELM]; GRK6 [HPRD, PhosphoSite, phosphoELM]; GRK1 [HPRD, PhosphoSite, phosphoELM]; GRK7 [HPRD, PhosphoSite, phosphoELM]; MKNK2 [HPRD, PhosphoSite, phosphoELM]; PRKX [HPRD, PhosphoSite, phosphoELM]; PRKY [HPRD, PhosphoSite, phosphoELM]
- Phosphorylation at Ser330 by GRK2 [HPRD, KEA, PhosphoSite, SIGNOR, phosphoELM; PMID 12639913]; PRKACA [HPRD, KEA, PhosphoSite, phosphoELM; PMID 12639913]; GRK3 [HPRD, PhosphoSite, phosphoELM]; GRK4 [HPRD, PhosphoSite, phosphoELM]; GRK5 [HPRD, PhosphoSite, phosphoELM]; GRK6 [HPRD, PhosphoSite, phosphoELM]; GRK1 [HPRD, PhosphoSite, phosphoELM]; GRK7 [HPRD, PhosphoSite, phosphoELM]; MKNK2 [HPRD, PhosphoSite, phosphoELM]; PRKX [HPRD, PhosphoSite, phosphoELM]; PRKY [HPRD, PhosphoSite, phosphoELM]

Intercellular roles and location: cell surface, extracellular, intracellular, plasma membrane, plasma membrane transmembrane, receptor, transmembrane
SIGNOR pathways: Leptin Signaling

Target: MC4R
Identifier: P32245
Protein name: Melanocortin receptor 4